Curated chemical-gene interactions, Comparative Toxicogenomics Database
Organism: Ixodes scapularis

Effects on cell and tissue processes:
- [the compound results in increased positive regulation of anion channel activity] which results in increased extracellularly glutamate-gated chloride channel activity, in Oocytes (PMID 29957333)
- the compound results in increased positive regulation of anion channel activity, in Oocytes (PMID 29957333)

Compound: Ivermectin (MeSH D007559)
